heme b biosynthesis II (anaerobic) in Acinetobacter baylyi ADP1
Subsystem of OptFlux repository model iAbaylyiV4, a genome-scale metabolic model of Acinetobacter baylyi ADP1. It holds 2 reactions and 2 genes.
The model file names no subsystems; reactions are grouped by the subsystem or pathway that their identifiers have in BiGG, VMH, KEGG or MetaCyc, so a group may be only a fragment of its pathway.

1. ferrochelatase (PROTOHEMEFERROCHELAT-RXN)
   protoporphyrin ix + fe+2 <-> protoheme + 2 h+  (cytosol)
   Genes: hemH [ACIAD3255]

2. uroporphyrinogen decarboxylase (UROGENDECARBOX-RXN)
   uroporphyrinogen-iii -> coproporphyrinogen iii + 4 co2  (cytosol)
   Genes: hemE [ACIAD2474]